Target: epoxide hydrolase 2
Class: enzyme
Family: Hydrolases & Lipases
Genes: human EPHX2; mouse Ephx2; rat Ephx2

Ligands:
Approved drug: oxaprozin (inhibitor, inhibition; pIC50 5.3; human; PMID 27009944)
Approved drug: zafirlukast (inhibitor, inhibition; pIC50 5.7; human; PMID 29878767)
AR-9281 (inhibitor, inhibition; pIC50 8.8; mouse; PMID 34218083)
AR-9281 (inhibitor, inhibition; pIC50 8.1; human; PMID 32787085)
AR-9281 (inhibitor, inhibition; pIC50 8.1; human; PMID 16870439)
BI-1935 (inhibitor, inhibition; pIC50 8.1; human; PMID 19758802)
EC5026 (inhibitor, inhibition; pKi 10.3; human; PMID 33550801)
GSK2256294 (inhibitor, inhibition; pIC50 7.0; human)
MPPA (inhibitor, inhibition; pIC50 6.8; rat; PMID 29614224)
MPPA (inhibitor, inhibition; pIC50 8.7; human; PMID 29614224)
PF750 (inhibitor, inhibition; pIC50 6.2; human; PMID 30411058)
PF750 (inhibitor, inhibition; pIC50 6.4; human; PMID 30411058)
SWE101 (inhibitor, inhibition; pKd 6.5; human; PMID 31436984)
SWE101 (inhibitor, inhibition; pIC50 7.2; human; PMID 31436984)
compound G1 [PMID: 36689364] (inhibitor, inhibition; pIC50 10.3; human; PMID 36689364)
compound G1 [PMID: 36689364] (inhibitor, inhibition; pIC50 9.9; mouse; PMID 36689364)
diflapolin (inhibitor, inhibition, selective; pIC50 7.7; human; PMID 28839250)
dual sEH/FAAH inhibitor 11 (inhibitor, inhibition; pIC50 7.6; mouse; PMID 30411058)
dual sEH/FAAH inhibitor 11 (inhibitor, inhibition; pIC50 7.7; rat; PMID 30411058)
dual sEH/FAAH inhibitor 11 (inhibitor, inhibition; pIC50 8.3; human)
inhibitor M9 [PMID: 38236416] (inhibitor, inhibition; pIC50 9.1; mouse; PMID 38236416)
inhibitor M9 [PMID: 38236416] (inhibitor, inhibition; pIC50 8.7; human; PMID 38236416)
lemuplamor (inhibitor, inhibition; human)
sEH PROTAC 1d (inhibitor, binding; pIC50 8.4; mouse; PROTAC degrader; PMID 42469598)
sEH PROTAC 1d (inhibitor, binding; pIC50 10.4; human; PROTAC degrader; PMID 42469598)
triple modulator 10 [PMID: 29878767] (inhibitor, inhibition; pIC50 7.4; human; PMID 29878767)